Candidate Homo sapiens genes, from OCR of the figure and alias matching: LTBP3, GDF3, ALK, GDF15, RET, GFRAL, UCP1, ADRB3, POMC, AGRP, NPY

Caption: TGF-β and AMPK signaling pathways in obesity pathogenesis. The TGF-β superfamily consists of TGF-β1-3, GDFs, BMPs, etc., which play a diverse role in the development of obesity. TGF-β shows dual effects on adipogenesis/adipocyte differentiation. TGF-β inhibits MSC adipocyte commitment by phosphorylating and suppressing PPARγ and C/EBPs expression, through Smad3 signaling. However, pulsed TGF-β1 administration during the commitment phase shows a promotion effect on adipogenesis in MSC by down-regulating SERPINB2 expression. In adipocytes, TGF-β signaling is involved in adipose tissue dysfunction by enhancing the expression of myofibroblast signature genes. The role of TGF-β in BAT-associated thermogenesis is also controversial. Activation of TGF-β signaling by LTBP3 promotes WAT browning by modulating UCP1 expression, while hepatic TGF-β signaling contributes to HFD-induced steatosis and obesity by reducing mitochondrial respiration and inhibiting white-to-beige fat conversion. In addition, SRF - MRTF - axis which transcriptionally enhances the TGF-β but attenuates BMP signaling pathway suppresses brown adipogenesis. TGF-β/Smad3 signaling also plays a negative role in insulin sensitivity by suppressing PGC-1α expression in adipose tissue. BMP seems to play a contrary role to TGF- β in the regulation of insulin sensitivity by up-regulating PPARγ expression. Similar to TGF- β, the role of BMP in BAT-associated thermogenesis is inconsistent. BMP4 promotes WAT browning and this process is inhibited by Gremlin-1. However, BMP-4 signaling during the terminal differentiation phase can impair the acquisition of a mature brown adipocyte phenotype. GDF15, another member of TGF- β superfamily, was identified as a potential target for the treatment of obesity. By interacting with GFRAL and followed by the activation of AKT-, ERK-, and PLC-PKC signaling pathway, GDF15 stimulates lipolysis by up-regulating Adrb3, ATGL, and HSL expressions. It also inhibits food intake in a CNS-dependent manner via an unknown mechanism. AMPK is a heterotrimer complex. It is activated by adiponectin, ghrelin, etc. in CNS and LKB1 and CaMKKβ in peripheral tissue, and inactivated by GLP-1, leptin, etc. in CNS and PP2Cα in peripheral tissue. Activation of AMPK in CNS results in hyperphagia, insulin resistance, decreased thermogenesis, and weight gain. While, in adipocytes, it results in inhibited adipogenesis, insulin sensitiveness, enhanced thermogenesis, and weight loss. However, AMPK limits lipolysis since AMPK is an enzyme in case of energy shortage
Paper: Signaling pathways in obesity: mechanisms and therapeutic interventions. Xue Wen, et al. Signal Transduct Target Ther. 2022;7:298. PMC9420733, F3
Pathway figure: Signaling pathways in obesity: mechanisms and therapeutic interventions
